Organism: Bacillus licheniformis DSM 13
Source: RegPrecise 3
Regulator type: Transcription factor
Regulation mode: repressor
Size: 12 genes in 7 operons
Method: comparative genomics reconstruction; positions are relative to the first gene's start codon

Regulated operons:
Operon ywcJ
  Site: TTTGTGAAATGTTTCACAAT at -89 (score 6.2)
  ywcJ (BLi04135): Formate/nitrite family of transporters
Operon ndh2
  Site: AAAGTGAAGGGTTTCACAAA at -119 (score 4.9)
  ndh2 (BLi03392): NADH dehydrogenase (EC 1.6.99.3)
Operon yndG-yndH-yndJ
  Site: ATTGTGAATATATTCACAAA at -32 (score 5.8)
  yndG (BLi02193): Hypothetical protein
  yndH (BLi02192): Hypothetical protein
  yndJ (BLi02191): Putative integral inner membrane protein
Operon yjlC-ndh
  Site: TTTGTGCATAAATTCACAAA at -80 (score 6)
  yjlC (BLi02135): Hypothetical protein
  ndh (BLi02134): NADH dehydrogenase (EC 1.6.99.3)
Operon pflB-pflA
  Site: TTTGTTAACTATTTCACAAA at -119 (score 6)
  pflB (BLi02132): Pyruvate formate-lyase (EC 2.3.1.54)
  pflA (BLi02131): Pyruvate formate-lyase activating enzyme (EC 1.97.1.4)
Operon ldh-lctP
  Sites: TATGTGAAGTATTGCACAAT at -82 (score 6); AATGTGAAGAATTTCACAAA at -59 (score 5.8)
  ldh (BLi00366): L-lactate dehydrogenase (EC 1.1.1.27)
  lctP (BLi00367): L-lactate permease
Operon adhE
  Sites: TTTGTTCAACATTTCACAAA at -216 (score 5.8); CTTGTGAAATGTTTCACAAA at -92 (score 5.7)
  adhE (BLi04290): Alcohol dehydrogenase (EC 1.1.1.1), Fe-dependent; Acetaldehyde dehydrogenase (EC 1.2.1.10)

Regulon: Rex regulon
Biological process: Energy metabolism
Effector: NADH
Regulator family: Rex
Regulator locus tag: BLi00618
Regulog: Rex - Bacillales
